Reaction: D-alanyl-D-alanine + two disacharide linked murein units, tripeptide crosslinked tripeptide (A2pm->A2pm) (middle of chain) = 4 H(+) + Two disacharide linked murein units, pentapeptide corsslinked tripeptide (A2pm->A2pm) (middle of chain) + H2O
Mass and charge balanced.
Compounds:
- D-alanyl-D-alanine (MNXM1364010; chebi:57822), C6H12N2O3, charge 0, SMILES C[C@@H]([NH3+])C(=O)N[C@H](C)C(=O)[O-]
- two disacharide linked murein units, tripeptide crosslinked tripeptide (A2pm->A2pm) (middle of chain) (MNXM88342; metacycM:CPD0-2277), C68H106N12O37, charge 0, SMILES CC(=O)NC1=COC(CO)C2OC3OC(CO)C(OC4OC(CO)C(OC5OC(CO)C(O)C(O)C5NC(C)=O)C(OC(C)C(=O)NC(C)C(=O)NC(CCC(=O)O)C(=O)NC(CCCC(N)C(=O)O)C(=O)NC(C(=O)O)CCCC(C(=O)O)NC(=O)C(CCC(=O)O)NC(=O)C(C)NC(=O)C(C)OC12)C4NC(C)=O)C(O)C3NC(C)=O
- H(+) (MNXM1; mnx:PROTON), H, charge 1, SMILES [H+]
- Two disacharide linked murein units, pentapeptide corsslinked tripeptide (A2pm->A2pm) (middle of chain) (MNXM5970; biggM:murein5px3p), C74H112N14O39, charge -4, SMILES CC(=O)NC1=COC(CO)C2OC3OC(CO)C(OC4OC(CO)C(OC5OC(CO)C(O)C(O)C5NC(C)=O)C(OC(C)C(=O)NC(C)C(=O)NC(CCC(=O)[O-])C(=O)NC(CCCC([NH3+])C(=O)[O-])C(=O)NC(C(=O)[O-])CCCC(C(=O)NC(C)C(=O)NC(C)C(=O)[O-])NC(=O)C(CCC(=O)[O-])NC(=O)C(C)NC(=O)C(C)OC12)C4NC(C)=O)C(O)C3NC(C)=O
- H2O (WATER; mnx:WATER), H2O, charge 0, SMILES [H]O[H]

The same reaction in each source database:
- BiGG: D-Alanyl-D-alanine + Two disacharide linked murein units, tripeptide crosslinked tripeptide (A2pm->A2pm) (middle of chain) = H2O H2O + Two disacharide linked murein units, pentapeptide corsslinked tripeptide (A2pm->A2pm) (middle of chain)
- ModelSEED: H2O + two disacharide linked murein units, pentapeptide corsslinked tripeptide (A2pm->A2pm) (middle of chain) = Ala-Ala + two disacharide linked murein units, tripeptide crosslinked tripeptide (A2pm->A2pm) (middle of chain)

Names: Murein L,D-carboxypeptidase (murein5px3p) (periplasm); murein L,D-carboxypeptidase (murein5px3p) (periplasm); MLDCP3App; murein L,D-carboxypeptidase (murein5px3p); muramoyltetrapeptide carboxypeptidase
EC numbers: 3.4.17.13 (muramoyltetrapeptide carboxypeptidase)
Source identifiers: BiGG MLDCP3App, ModelSEED rxn08930
MetaNetX MNXR189594
